EC 3.1.6.10: chondro-6-sulfatase

Class: Hydrolases (EC 3.-.-.-) > Acting on ester bonds (EC 3.1.-.-) > Sulfuric ester hydrolases (EC 3.1.6.-)
Reaction catalysed:
- 4-deoxy-beta-D-gluc-4-enuronosyl-(1->3)-N-acetyl-D-galactosamine 6-sulfate + H2O = 4-deoxy-beta-D-gluc-4-enuronosyl-(1->3)-N-acetyl-D-galactosamine + sulfate + H(+)
Rhea reactions: 4-deoxy-beta-D-gluc-4-enuronosyl-(1->3)-N-acetyl-D-galactosamine 6-sulfate + H2O = 4-deoxy-beta-D-gluc-4-enuronosyl-(1->3)-N-acetyl-D-galactosamine + sulfate + H(+) (RHEA:10536)
Comments:
- Also acts on the saturated analog and N-acetyl-D-galactosamine 4,6-disulfate, but not higher oligosaccharides, nor any 4-sulfate.
